MNXR189381: Spermidine:(acceptor) oxidoreductase

Reaction: AH2 + propane-1,3-diamine + 4-aminobutanal = spermidine + A + H2O
Not balanced or not checked.
EC numbers: 1.5.99.6 (spermidine dehydrogenase)

The same reaction in each source database:
- ModelSEED rxn06061 (Spermidine:(acceptor) oxidoreductase; R01915): H2O + Spermidine + A = 4-Aminobutanal + 1,3-Propanediamine + AH2
